Automatic matches of the figure's words to Homo sapiens gene names (unchecked): ASCC1, ZNF592, YEATS2, GATAD2A, PARP4, IGKC, BOC, CYLD, SNTB2, ATP1A1, BSG, ARHGEF2, KHSRP, SRRM2, CR1, RIF1, CAPN3, TSHZ2, PCDHA4, LRP4, POTEB3, TNFAIP3, HSPG2, VWF, LTBP1, GRN, ITGB2, POTEB, ITGAX, LRP1, EGR1, CTCF, ADAMTS13, AGAP2, UPF2, POU4F3, CSMD1, EYA1, SH3PXD2A, NAAA, LTBP2

Caption: IPA of m/z “range” MS/MS serum data from mild AD patients vs. control subject comparison using top 119 peptides/proteins from and . IPA m/z range MS/MS serum data analysis for mild AD patients vs. controls using top 119 peptide/proteins from and . Ingenuity Pathway Analysis (IPA), Qiagen, Inc.) of the 119 peptides/proteins exhibited in and having a 2x difference in positive sera number between mild AD patients and controls, and a 1.5x difference in MS/MS “hit” [single-peptide identification] ratio between the two groups. The protein function symbol legend is at the bottom of the figure.
Paper: Distinguishing Alzheimer’s Disease Patients and Biochemical Phenotype Analysis Using a Novel Serum Profiling Platform: Potential Involvement of the VWF/ADAMTS13 Axis. Jay S. Hanas, et al. Brain Sci. 2021 May;11(5):583. PMC8145311, F7
Pathway figure: Distinguishing Alzheimer’s Disease Patients and Biochemical Phenotype Analysis Using a Novel Serum Profiling Platform: Potential Involvement of the VWF/ADAMTS13 Axis
